Network: Kallikrein-kinin system, prekallikrein activation
KEGG network element N01516, Homo sapiens
Type: Reference

Definition
KLKB1 -- F12a -> Kallikrein

Steps
Step 1: KLKB1 is converted or moved to Kallikrein (Plasma kallikrein) by F12a (Coagulation factor XIIa).

Metabolites
- Coagulation factor XIIa (C03379)
- Plasma kallikrein (C01715)

Genes
- KLKB1; kallikrein B1 (GeneID 3818)

Network maps
- Coagulation cascade (nt06514)

Pathways
- Complement and coagulation cascades (hsa04610)

References
- Moreau ME et al. The kallikrein-kinin system: current and future pharmacological targets. J Pharmacol Sci 99:6-38 (2005) doi:10.1254/jphs.srj05001x
- Albert-Weissenberger C et al. Role of the kallikrein-kinin system in traumatic brain injury. Front Cell Neurosci 8:345 (2014) doi:10.3389/fncel.2014.00345
